RPN2: innate immunity interactions
Curated in InnateDB. Organism: Homo sapiens.

- ADRB2 interacts with RPN2 (physical association). coimmunoprecipitation, epithelial cell, embryonic kidney cell line, PMID 23798571; affinity chromatography technology, PMID 23798571